A KEGG ortholog group

Diseases:
- Inherited glycosylphosphatidylinositol deficiencies (H01489)

Functional classification:
- KEGG Orthology (KO) > Brite Hierarchies > Protein families: genetic information processing > Membrane trafficking
- Membrane trafficking > Others > Specific organelles associated proteins > Lipid droplets

The ortholog described above: UPF0729 protein C18orf32
KEGG ortholog K28352
Symbol: C18ORF32

Genes in model organisms:
- Homo sapiens (human): C18orf32
- Mus musculus (house mouse): BC031181
- Drosophila melanogaster (fruit fly): CG18508
- Caenorhabditis elegans (nematode): F18A11.3
- Rattus norvegicus (rat): C18h18orf32
- Danio rerio (zebrafish): c21h18orf32

References:
- Bersuker K et al. A Proximity Labeling Strategy Provides Insights into the Composition and Dynamics of Lipid Droplet Proteomes. Dev Cell 44:97-112.e7 (2018) doi:10.1016/j.devcel.2017.11.020
